EC 2.7.1.50: hydroxyethylthiazole kinase

Class: Transferases (EC 2.-.-.-) > Transferring phosphorus-containing groups (EC 2.7.-.-) > Phosphotransferases with an alcohol group as acceptor (EC 2.7.1.-)
Reaction catalysed:
- 5-(2-hydroxyethyl)-4-methylthiazole + ATP = 4-methyl-5-(2-phosphooxyethyl)-thiazole + ADP + H(+)
Rhea reactions: 5-(2-hydroxyethyl)-4-methylthiazole + ATP = 4-methyl-5-(2-phosphooxyethyl)-thiazole + ADP + H(+) (RHEA:24212)
Cofactors recorded on its proteins: Mg(2+) (320)
Pathways recorded on its proteins:
- Cofactor biosynthesis; thiamine diphosphate biosynthesis; 4-methyl-5-(2-phosphoethyl)-thiazole from 5-(2-hydroxyethyl)-4-methylthiazole (320)
- Cofactor biosynthesis; thiamine diphosphate biosynthesis; thiamine phosphate from 4-amino-2-methyl-5-diphosphomethylpyrimidine and 4-methyl-5-(2-phosphoethyl)-thiazole (3)

Swiss-Prot proteins (320 in 299 organisms):
- Acinetobacter baumannii (strain AB0057): thiM (B7IAM8)
- Acinetobacter baumannii (strain AB307-0294): thiM (B7H160)
- Acinetobacter baumannii (strain ACICU): thiM (B2HTR5)
- Acinetobacter baumannii (strain ATCC 17978 / DSM 105126 / CIP 53.77 / LMG 1025 / NCDC KC755 / 5377): thiM (A3M6H8)
- Acinetobacter baumannii (strain AYE): thiM (B0V782)
- Acinetobacter baumannii (strain SDF): thiM (B0VM84)
- Acinetobacter baylyi (strain ATCC 33305 / BD413 / ADP1): thiM (Q6FAS9)
- Actinobacillus succinogenes (strain ATCC 55618 / DSM 22257 / CCUG 43843 / 130Z): thiM (A6VPG7)
- Agrobacterium fabrum (strain C58 / ATCC 33970) (Agrobacterium tumefaciens (strain C58)): thiM (Q8UAS9)
- Akkermansia muciniphila (strain ATCC BAA-835 / DSM 22959 / JCM 33894 / BCRC 81048 / CCUG 64013 / CIP 107961 / Muc): thiM (B2UP55)
- Albidiferax ferrireducens (strain ATCC BAA-621 / DSM 15236 / T118) (Rhodoferax ferrireducens): thiM (Q21VL4)
- Aliivibrio fischeri (strain ATCC 700601 / ES114) (Vibrio fischeri): thiM (Q5E0Q5)
- Aliivibrio fischeri (strain MJ11) (Vibrio fischeri): thiM (B5ET96)
- Aliivibrio salmonicida (strain LFI1238) (Vibrio salmonicida (strain LFI1238)): thiM (B6ERB4)
- Alkaliphilus metalliredigens (strain QYMF): thiM (A6TMN6)
- Alkaliphilus oremlandii (strain OhILAs) (Clostridium oremlandii (strain OhILAs)): thiM (A8MK93)
- Anoxybacillus flavithermus (strain DSM 21510 / WK1): thiM (B7GKQ7)
- Arabidopsis thaliana (Mouse-ear cress): THIM (Q9LIQ4)
- Archaeoglobus fulgidus (strain ATCC 49558 / DSM 4304 / JCM 9628 / NBRC 100126 / VC-16): thiM (O28204)
- Bacillus anthracis: thiM (Q81Z96)
- Bacillus anthracis (strain A0248): thiM (C3PBW0)
- Bacillus anthracis (strain CDC 684 / NRRL 3495): thiM (C3L626)
- Bacillus cereus (strain 03BB102): thiM (C1EVE5)
- Bacillus cereus (strain AH187): thiM (B7HT69)
- Bacillus cereus (strain AH820): thiM (B7JN71)
- Bacillus cereus (strain ATCC 10987 / NRS 248): thiM (Q73E73)
- Bacillus cereus (strain ATCC 14579 / DSM 31 / CCUG 7414 / JCM 2152 / NBRC 15305 / NCIMB 9373 / NCTC 2599 / NRRL B-3711): thiM (Q81IG9)
- Bacillus cereus (strain B4264): thiM (B7H7H4)
- Bacillus cereus (strain G9842): thiM (B7IVS8)
- Bacillus cereus (strain Q1): thiM (B9J2L4)
- Bacillus cereus (strain ZK / E33L): thiM (Q63GK4)
- Bacillus cytotoxicus (strain DSM 22905 / CIP 110041 / 391-98 / NVH 391-98): thiM (A7GKR3)
- Bacillus licheniformis (strain ATCC 14580 / DSM 13 / JCM 2505 / CCUG 7422 / NBRC 12200 / NCIMB 9375 / NCTC 10341 / NRRL NRS-1264 / Gibson 46): thiM (Q65DJ9)
- Bacillus mycoides (strain KBAB4) (Bacillus weihenstephanensis): thiM (A9VRN3)
- Bacillus pumilus (strain SAFR-032): thiM (A8FIR7)
- Bacillus subtilis (strain 168): thiM (P39593)
- Bacillus thuringiensis (strain Al Hakam): thiM (A0R980)
- Bacillus thuringiensis subsp. konkukian (strain 97-27): thiM (Q6HP18)
- Bacillus velezensis (strain DSM 23117 / BGSC 10A6 / LMG 26770 / FZB42) (Bacillus amyloliquefaciens subsp. plantarum): thiM (A7ZA59)
- Bifidobacterium adolescentis (strain ATCC 15703 / DSM 20083 / NCTC 11814 / E194a): thiM (A1A2J2)
- Bifidobacterium animalis subsp. lactis (strain AD011): thiM (B8DSX7)
- Bifidobacterium longum (strain DJO10A): thiM (B3DQ80)
- Bifidobacterium longum (strain NCC 2705): thiM (Q8G7X0)
- Bifidobacterium longum subsp. infantis (strain ATCC 15697 / DSM 20088 / JCM 1222 / NCTC 11817 / S12): thiM (B7GQ20)
- Brachyspira hyodysenteriae (strain ATCC 49526 / WA1): thiM (C0QWJ2)
- Brevibacillus brevis (strain 47 / JCM 6285 / NBRC 100599): thiM (C0ZGJ5)
- Burkholderia pseudomallei (strain 1106a): thiM (A3P5E2)
- Burkholderia pseudomallei (strain 1710b): thiM (Q3JME7)
- Burkholderia pseudomallei (strain 668): thiM (A3NJS6)
- Burkholderia pseudomallei (strain K96243): thiM (Q63L73)
- Burkholderia thailandensis (strain ATCC 700388 / DSM 13276 / CCUG 48851 / CIP 106301 / E264): thiM (Q2T5T2)
- Caldanaerobacter subterraneus subsp. tengcongensis (strain DSM 15242 / JCM 11007 / NBRC 100824 / MB4) (Thermoanaerobacter tengcongensis): thiM (Q8R807)
- Caldivirga maquilingensis (strain ATCC 700844 / DSM 13496 / JCM 10307 / IC-167): thiM (A8M9N5)
- Campylobacter lari (strain RM2100 / D67 / ATCC BAA-1060): thiM (B9KD06)
- Carboxydothermus hydrogenoformans (strain ATCC BAA-161 / DSM 6008 / Z-2901): thiM (Q3AE32)
- Cereibacter sphaeroides (strain ATCC 17023 / DSM 158 / JCM 6121 / CCUG 31486 / LMG 2827 / NBRC 12203 / NCIMB 8253 / ATH 2.4.1.) (Rhodobacter sphaeroides): thiM (Q3J061)
- Cereibacter sphaeroides (strain ATCC 17025 / ATH 2.4.3) (Rhodobacter sphaeroides): thiM (A4WQ25)
- Cereibacter sphaeroides (strain ATCC 17029 / ATH 2.4.9) (Rhodobacter sphaeroides): thiM (A3PM38)
- Cereibacter sphaeroides (strain KD131 / KCTC 12085) (Rhodobacter sphaeroides): thiM (B9KL69)
- Chlamydia abortus (strain DSM 27085 / S26/3) (Chlamydophila abortus): thiM (Q5L6R4)
- Chlamydia caviae (strain ATCC VR-813 / DSM 19441 / 03DC25 / GPIC) (Chlamydophila caviae): thiM (Q824E8)
- Chlamydia felis (strain Fe/C-56) (Chlamydophila felis): thiM (Q253G3)
- Chloroflexus aggregans (strain MD-66 / DSM 9485): thiM (B8G7I8)
- Chloroflexus aurantiacus (strain ATCC 29364 / DSM 637 / Y-400-fl): thiM (B9LIA5)
- Chloroflexus aurantiacus (strain ATCC 29366 / DSM 635 / J-10-fl): thiM (A9WDL9)
- Chloroherpeton thalassium (strain ATCC 35110 / GB-78): thiM (B3QT42)
- Citrobacter koseri (strain ATCC BAA-895 / CDC 4225-83 / SGSC4696): thiM (A8AEC1)
- Clavibacter michiganensis subsp. michiganensis (strain NCPPB 382): thiM (A5CSW0)
- Clavibacter sepedonicus (Clavibacter michiganensis subsp. sepedonicus): thiM (B0RGG4)
- Clostridioides difficile (strain 630) (Peptoclostridium difficile): thiM (Q186F4)
- Clostridium acetobutylicum (strain ATCC 824 / DSM 792 / JCM 1419 / IAM 19013 / LMG 5710 / NBRC 13948 / NRRL B-527 / VKM B-1787 / 2291 / W): thiM (Q97EL4)
- Clostridium beijerinckii (strain ATCC 51743 / NCIMB 8052) (Clostridium acetobutylicum): thiM (A6M1W7)
- Clostridium botulinum (strain 657 / Type Ba4): thiM1 (C3L062), thiM2 (C3KZ28)
- Clostridium botulinum (strain ATCC 19397 / Type A): thiM1 (A7FPT1), thiM2 (A7FVR9)
- Clostridium botulinum (strain Alaska E43 / Type E3): thiM (B2UY66)
- Clostridium botulinum (strain Eklund 17B / Type B): thiM (B2TQ14)
- Clostridium botulinum (strain Hall / ATCC 3502 / NCTC 13319 / Type A): thiM1 (A5HYZ4), thiM2 (A5I421)
- Clostridium botulinum (strain Kyoto / Type A2): thiM1 (C1FSC2), thiM2 (C1FR28)
- Clostridium botulinum (strain Langeland / NCTC 10281 / Type F): thiM1 (A7GAL1), thiM2 (A7GFJ3)
- Clostridium botulinum (strain Loch Maree / Type A3): thiM1 (B1KW01), thiM2 (B1KV13)
- Clostridium botulinum (strain Okra / Type B1): thiM1 (B1IEG7), thiM2 (B1IHH3)
- Clostridium kluyveri (strain ATCC 8527 / DSM 555 / NBRC 12016 / NCIMB 10680 / K1): thiM (A5N1D3)
- Clostridium kluyveri (strain NBRC 12016): thiM (B9E564)
- Clostridium novyi (strain NT): thiM (A0Q299)
- Clostridium perfringens (strain 13 / Type A): thiM (Q8XKQ7)
- Clostridium perfringens (strain ATCC 13124 / DSM 756 / JCM 1290 / NCIMB 6125 / NCTC 8237 / Type A): thiM (Q0TQV3)
- Clostridium perfringens (strain SM101 / Type A): thiM (Q0STA0)
- Clostridium tetani (strain Massachusetts / E88): thiM (Q893Q9)
- Coprothermobacter proteolyticus (strain ATCC 35245 / DSM 5265 / OCM 4 / BT): thiM (B5Y6I0)
- Corynebacterium efficiens (strain DSM 44549 / YS-314 / AJ 12310 / JCM 11189 / NBRC 100395): thiM (Q8FTH7)
- Corynebacterium glutamicum (strain ATCC 13032 / DSM 20300 / JCM 1318 / BCRC 11384 / CCUG 27702 / LMG 3730 / NBRC 12168 / NCIMB 10025 / NRRL B-2784 / 534): thiM (Q8NQH0)
- Corynebacterium glutamicum (strain R): thiM (A4QE51)
- Cronobacter sakazakii (strain ATCC BAA-894) (Enterobacter sakazakii): thiM (A7MHJ8)
- Cutibacterium acnes (strain DSM 16379 / KPA171202) (Propionibacterium acnes): thiM (Q6A9C5)
- Desulfatibacillum aliphaticivorans: thiM (B8FJW2)
- Desulfitobacterium hafniense (strain DSM 10664 / DCB-2): thiM (B8FUD3)
- Desulfitobacterium hafniense (strain Y51): thiM (Q24XQ1)
- Desulforamulus reducens (strain ATCC BAA-1160 / DSM 100696 / MI-1) (Desulfotomaculum reducens): thiM (A4J233)
- Desulforapulum autotrophicum (strain ATCC 43914 / DSM 3382 / VKM B-1955 / HRM2) (Desulfobacterium autotrophicum): thiM (C0QAT7)
- Desulforudis audaxviator (strain MP104C): thiM (B1I1S3)
- Desulfosudis oleivorans (strain DSM 6200 / JCM 39069 / Hxd3) (Desulfococcus oleovorans): thiM (A8ZV98)
- Desulfotalea psychrophila (strain LSv54 / DSM 12343): thiM (Q6AQZ6)
- Desulfovibrio desulfuricans (strain ATCC 27774 / DSM 6949 / MB): thiM (B8J4C1)
- Dichelobacter nodosus (strain VCS1703A): thiM (A5EY60)
- Enterobacter sp. (strain 638): thiM (A4WCE6)
- Enterococcus faecalis (strain ATCC 700802 / V583): thiM (Q830K4)
- Escherichia coli (strain 55989 / EAEC): thiM (B7L9X5)
- Escherichia coli (strain ATCC 8739 / DSM 1576 / NBRC 3972 / NCIMB 8545 / WDCM 00012 / Crooks): thiM (B1IYX7)
- Escherichia coli (strain K12 / DH10B): thiM (B1X7J5)
- Escherichia coli (strain K12 / MC4100 / BW2952): thiM (C4ZSI8)
- Escherichia coli (strain K12): thiM (P76423)
- Escherichia coli (strain SE11): thiM (B6HYU5)
- Escherichia coli (strain SMS-3-5 / SECEC): thiM (B1LN84)
- Escherichia coli (strain UTI89 / UPEC): thiM (Q1R9W8)
- Escherichia coli O127:H6 (strain E2348/69 / EPEC): thiM (B7UFC1)
- Escherichia coli O139:H28 (strain E24377A / ETEC): thiM (A7ZNS3)
- Escherichia coli O157:H7: thiM (Q8X7G3)
- Escherichia coli O157:H7 (strain EC4115 / EHEC): thiM (B5YV51)
- Escherichia coli O17:K52:H18 (strain UMN026 / ExPEC): thiM (B7NCD4)
- Escherichia coli O1:K1 / APEC: thiM (A1ACX0)
- Escherichia coli O45:K1 (strain S88 / ExPEC): thiM (B7MEF9)
- Escherichia coli O6:H1 (strain CFT073 / ATCC 700928 / UPEC): thiM (Q8FFY0)
- Escherichia coli O6:K15:H31 (strain 536 / UPEC): thiM (Q0TFY8)
- Escherichia coli O7:K1 (strain IAI39 / ExPEC): thiM (B7NPM9)
- Escherichia coli O8 (strain IAI1): thiM (B7M485)
- Escherichia coli O81 (strain ED1a): thiM (B7MWQ4)
- Escherichia coli O9:H4 (strain HS): thiM (A8A1W9)
- Escherichia fergusonii (strain ATCC 35469 / DSM 13698 / CCUG 18766 / IAM 14443 / JCM 21226 / LMG 7866 / NBRC 102419 / NCTC 12128 / CDC 0568-73): thiM (B7LV66)
- Exiguobacterium artemiae (strain DSM 17290 / CCUG 55495 / CIP 109462 / JCM 13490 / 255-15) (Exiguobacterium sibiricum): thiM (B1YJJ2)
- Exiguobacterium sp. (strain ATCC BAA-1283 / AT1b): thiM (C4KZE2)
- Finegoldia magna (strain ATCC 29328 / DSM 20472 / WAL 2508) (Peptostreptococcus magnus): thiM (B0S0L6)
- Gemmatimonas aurantiaca (strain DSM 14586 / JCM 11422 / NBRC 100505 / T-27): thiM (C1AE25)
- Geobacillus kaustophilus (strain HTA426): thiM (Q5KZU2)
- Geobacillus sp. (strain WCH70): thiM (C5D2N0)
- Geobacillus thermodenitrificans (strain NG80-2): thiM (A4IN26)
- Glaesserella parasuis serovar 5 (strain SH0165) (Haemophilus parasuis): thiM (B8F7P4)
- Granulibacter bethesdensis (strain ATCC BAA-1260 / CGDNIH1): thiM (Q0BVF4)
- Haemophilus influenzae (strain 86-028NP): thiM (Q4QNC8)
- Haemophilus influenzae (strain ATCC 51907 / DSM 11121 / KW20 / Rd): thiM (Q57233)
- Haemophilus influenzae (strain PittEE): thiM (A5UA73)
- Haemophilus influenzae (strain PittGG): thiM (A5UGS9)
- Halalkalibacterium halodurans (strain ATCC BAA-125 / DSM 18197 / FERM 7344 / JCM 9153 / C-125) (Bacillus halodurans): thiM (Q9K7L2)
- Haloquadratum walsbyi (strain DSM 16790 / HBSQ001): thiM (Q18GX8)
- Helicobacter pylori (strain ATCC 700392 / 26695) (Campylobacter pylori): thiM (O25516)
- Helicobacter pylori (strain DSM 105292 / G27): thiM (B5Z7K9)
- Helicobacter pylori (strain HPAG1): thiM (Q1CT25)
- Helicobacter pylori (strain J99 / ATCC 700824) (Campylobacter pylori J99): thiM (Q9ZKZ9)
- Helicobacter pylori (strain Shi470): thiM (B2USY3)
- Herpetosiphon aurantiacus (strain ATCC 23779 / DSM 785 / 114-95): thiM (A9AZE0)
- Histophilus somni (strain 129Pt) (Haemophilus somnus): thiM (Q0I129)
- Kineococcus radiotolerans (strain ATCC BAA-149 / DSM 14245 / SRS30216): thiM (A6W6A1)
- Klebsiella pneumoniae subsp. pneumoniae (strain ATCC 700721 / MGH 78578): thiM (A6TBJ8)
- Klebsiella variicola (strain 342) (Klebsiella pneumoniae): thiM (B5XP99)
- Lacticaseibacillus casei (strain BL23) (Lactobacillus casei): thiM (B3W782)
- Lacticaseibacillus paracasei (strain ATCC 334 / BCRC 17002 / CCUG 31169 / CIP 107868 / KCTC 3260 / NRRL B-441) (Lactobacillus paracasei): thiM (Q03CB3)
- Lactiplantibacillus plantarum (strain ATCC BAA-793 / NCIMB 8826 / WCFS1) (Lactobacillus plantarum): thiM (Q890C2)
- Lactococcus lactis subsp. cremoris (strain MG1363): thiM (A2RKJ5)
- Lactococcus lactis subsp. cremoris (strain SK11): thiM (Q02YS4)
- Lactococcus lactis subsp. lactis (strain IL1403) (Streptococcus lactis): thiM (Q9CG46)
- Laribacter hongkongensis (strain HLHK9): thiM (C1DCM4)
- Latilactobacillus sakei subsp. sakei (strain 23K) (Lactobacillus sakei subsp. sakei): thiM (Q38ZL9)
- Leptospira biflexa serovar Patoc (strain Patoc 1 / ATCC 23582 / Paris): thiM (B0SMR8)
- Leptospira biflexa serovar Patoc (strain Patoc 1 / Ames): thiM (B0SE82)
- Leptospira borgpetersenii serovar Hardjo-bovis (strain JB197): thiM (Q04V49)
- Leptospira borgpetersenii serovar Hardjo-bovis (strain L550): thiM (Q04YC8)
- Leptospira interrogans serogroup Icterohaemorrhagiae serovar Lai (strain 56601): thiM (Q8F0X6)
- Leptospira interrogans serogroup Icterohaemorrhagiae serovar copenhageni (strain Fiocruz L1-130): thiM (Q72U64)
- Leptothrix cholodnii (strain ATCC 51168 / LMG 8142 / SP-6) (Leptothrix discophora (strain SP-6)): thiM (B1Y3E4)
- Leuconostoc citreum (strain KM20): thiM (B1MX61)
- Leuconostoc mesenteroides subsp. mesenteroides (strain ATCC 8293 / DSM 20343 / BCRC 11652 / CCM 1803 / JCM 6124 / NCDO 523 / NBRC 100496 / NCIMB 8023 / NCTC 12954 / NRRL B-1118 / 37Y): thiM1 (Q03YX1), thiM2 (Q03XM8)
- Levilactobacillus brevis (strain ATCC 367 / BCRC 12310 / CIP 105137 / JCM 1170 / LMG 11437 / NCIMB 947 / NCTC 947) (Lactobacillus brevis): thiM (Q03NR9)
- Limosilactobacillus fermentum (strain NBRC 3956 / LMG 18251) (Lactobacillus fermentum): thiM (B2GBV7)
- Limosilactobacillus reuteri (strain DSM 20016) (Lactobacillus reuteri): thiM (A5VK99)
- Limosilactobacillus reuteri subsp. reuteri (strain JCM 1112) (Lactobacillus reuteri): thiM (B2G7Q2)
- Listeria innocua serovar 6a (strain ATCC BAA-680 / CLIP 11262): thiM (Q92EW7)
- Listeria monocytogenes serotype 4a (strain HCC23): thiM (B8DET2)
- Listeria monocytogenes serotype 4b (strain CLIP80459): thiM (C1KZ32)
- Listeria monocytogenes serotype 4b (strain F2365): thiM (Q723Z1)
- Listeria monocytogenes serovar 1/2a (strain ATCC BAA-679 / EGD-e): thiM (Q8YA46)
- Listeria welshimeri serovar 6b (strain ATCC 35897 / DSM 20650 / CCUG 15529 / CIP 8149 / NCTC 11857 / SLCC 5334 / V8): thiM (A0AFC3)
- Lysinibacillus sphaericus (strain C3-41): thiM (B1HX32)
- Macrococcoides caseolyticum (strain JCSC5402) (Macrococcus caseolyticus): thiM (B9E8D6)
- Methanobrevibacter smithii (strain ATCC 35061 / DSM 861 / OCM 144 / PS): thiM (A5ULP3)
- Methanocella arvoryzae (strain DSM 22066 / NBRC 105507 / MRE50): thiM (Q0W1L9)
- Methanococcus maripaludis (strain C5 / ATCC BAA-1333): thiM (A4FX33)
- Methanococcus maripaludis (strain C6 / ATCC BAA-1332): thiM (A9AAH0)
- Methanococcus maripaludis (strain C7 / ATCC BAA-1331): thiM (A6VG82)
- Methanococcus maripaludis (strain DSM 14266 / JCM 13030 / NBRC 101832 / S2 / LL): thiM (Q6LY53)
- Methanococcus vannielii (strain ATCC 35089 / DSM 1224 / JCM 13029 / OCM 148 / SB): thiM (A6UPE5)
- Methanocorpusculum labreanum (strain ATCC 43576 / DSM 4855 / Z): thiM (A2SU11)
- Methanoculleus marisnigri (strain ATCC 35101 / DSM 1498 / JR1): thiM (A3CS46)
- Methanoregula boonei (strain DSM 21154 / JCM 14090 / 6A8): thiM (A7IA08)
- Methanosarcina acetivorans (strain ATCC 35395 / DSM 2834 / JCM 12185 / C2A): thiM (Q8TMD5)
- Methanosarcina barkeri (strain Fusaro / DSM 804): thiM (Q466J4)
- Methanosarcina mazei (strain ATCC BAA-159 / DSM 3647 / Goe1 / Go1 / JCM 11833 / OCM 88) (Methanosarcina frisia): thiM (Q8PS50)
- Methanosphaera stadtmanae (strain ATCC 43021 / DSM 3091 / JCM 11832 / MCB-3): thiM1 (Q2NGH3), thiM2 (Q2NGG1)
- Methanosphaerula palustris (strain ATCC BAA-1556 / DSM 19958 / E1-9c): thiM (B8GJF9)
- Methanospirillum hungatei JF-1 (strain ATCC 27890 / DSM 864 / NBRC 100397 / JF-1): thiM (Q2FNE1)
- Moorella thermoacetica (strain ATCC 39073 / JCM 9320): thiM (Q2RGX6)
- Natranaerobius thermophilus (strain ATCC BAA-1301 / DSM 18059 / JW/NM-WN-LF): thiM (B2A1A8)
- Natronomonas pharaonis (strain ATCC 35678 / DSM 2160 / CIP 103997 / JCM 8858 / NBRC 14720 / NCIMB 2260 / Gabara) (Halobacterium pharaonis): thiM (Q3IP35)
- Nitratidesulfovibrio vulgaris (strain ATCC 29579 / DSM 644 / CCUG 34227 / NCIMB 8303 / VKM B-1760 / Hildenborough) (Desulfovibrio vulgaris): thiM (Q729I7)
- Nitratidesulfovibrio vulgaris (strain DP4) (Desulfovibrio vulgaris): thiM (A1VBV4)
- Nitratidesulfovibrio vulgaris (strain DSM 19637 / Miyazaki F) (Desulfovibrio vulgaris): thiM (B8DJ66)
- Oceanobacillus iheyensis (strain DSM 14371 / CIP 107618 / JCM 11309 / KCTC 3954 / HTE831): thiM1 (Q8ESZ2), thiM2 (Q8ESJ1)
- Oleidesulfovibrio alaskensis (strain ATCC BAA-1058 / DSM 17464 / G20) (Desulfovibrio alaskensis): thiM (Q312G9)
- Pasteurella multocida (strain Pm70): thiM (P57931)
- Pectobacterium atrosepticum (strain SCRI 1043 / ATCC BAA-672) (Erwinia carotovora subsp. atroseptica): thiM (Q6D299)
- Pectobacterium carotovorum subsp. carotovorum (strain PC1): thiM (C6DBE0)
- Pediococcus pentosaceus (strain ATCC 25745 / CCUG 21536 / LMG 10740 / 183-1w): thiM (Q03GM6)
- Photobacterium profundum (strain SS9): thiM (Q6LPQ4)
- Psychrobacter sp. (strain PRwf-1): thiM (A5WDP1)
- Psychromonas ingrahamii (strain DSM 17664 / CCUG 51855 / 37): thiM (A1SX95)
- Pyrococcus abyssi (strain GE5 / Orsay): thiM (Q9UZQ4)
- Pyrococcus furiosus (strain ATCC 43587 / DSM 3638 / JCM 8422 / Vc1): thiM (Q8U191)
- Pyrococcus horikoshii (strain ATCC 700860 / DSM 12428 / JCM 9974 / NBRC 100139 / OT-3): thiM (O58877)
- Rhizobium etli (strain ATCC 51251 / DSM 11541 / JCM 21823 / NBRC 15573 / CFN 42): thiM (Q2K0X8)
- Rhizobium etli (strain CIAT 652): thiM (B3Q1Q5)
- Rhizobium johnstonii (strain DSM 114642 / LMG 32736 / 3841) (Rhizobium leguminosarum bv. viciae): thiM (Q1M5U3)
- Rhizobium leguminosarum bv. trifolii (strain WSM2304): thiM (B6A3G5)
- Rhizobium rhizogenes (strain K84 / ATCC BAA-868) (Agrobacterium radiobacter): thiM (B9JK65)
- Rhodococcus erythropolis (strain PR4 / NBRC 100887): thiM (C1A163)
- Roseiflexus castenholzii (strain DSM 13941 / HLO8): thiM (A7NRF8)
- Roseiflexus sp. (strain RS-1): thiM (A5UUL2)
- Roseobacter denitrificans (strain ATCC 33942 / OCh 114) (Erythrobacter sp. (strain OCh 114)) (Roseobacter denitrificans): thiM (Q162K5)
- Rubrobacter xylanophilus (strain DSM 9941 / JCM 11954 / NBRC 16129 / PRD-1): thiM (Q1ASC4)
- Ruminiclostridium cellulolyticum (strain ATCC 35319 / DSM 5812 / JCM 6584 / H10) (Clostridium cellulolyticum): thiM (B8I3J5)
- Saccharomyces cerevisiae (strain ATCC 204508 / S288c) (Baker's yeast): THI6 (P41835)
- Salmonella agona (strain SL483): thiM (B5EXY6)
- Salmonella arizonae (strain ATCC BAA-731 / CDC346-86 / RSK2980): thiM (A9MKV9)
- Salmonella choleraesuis (strain SC-B67): thiM (Q57MJ3)
- Salmonella dublin (strain CT_02021853): thiM (B5FMW2)
- Salmonella enteritidis PT4 (strain P125109): thiM (B5R0D9)
- Salmonella gallinarum (strain 287/91 / NCTC 13346): thiM (B5RBY7)
- Salmonella heidelberg (strain SL476): thiM (B4T9W1)
- Salmonella newport (strain SL254): thiM (B4SXX8)
- Salmonella paratyphi A (strain AKU_12601): thiM (B5BF36)
- Salmonella paratyphi A (strain ATCC 9150 / SARB42): thiM (Q5PMV9)
- Salmonella paratyphi B (strain ATCC BAA-1250 / SPB7): thiM (A9N7J2)
- Salmonella paratyphi C (strain RKS4594): thiM (C0Q0Y8)
- Salmonella schwarzengrund (strain CVM19633): thiM (B4TNK3)
- Salmonella typhi: thiM (Q8Z5C8)
- Salmonella typhimurium (strain LT2 / SGSC1412 / ATCC 700720): thiM (P55883)
- Schizosaccharomyces pombe (strain 972 / ATCC 24843) (Fission yeast): thi4 (P40386)
- Serratia proteamaculans (strain 568): thiM (A8GHT4)
- Shigella boydii serotype 18 (strain CDC 3083-94 / BS512): thiM (B2TY84)
- Shigella boydii serotype 4 (strain Sb227): thiM (Q323B8)
- Shigella dysenteriae serotype 1 (strain Sd197): thiM (Q32EA0)
- Shigella flexneri: thiM (Q83KH2)
- Shigella flexneri serotype 5b (strain 8401): thiM (Q0T335)
- Shigella sonnei (strain Ss046): thiM (Q3Z0A6)
- Shouchella clausii (strain KSM-K16) (Alkalihalobacillus clausii): thiM (Q5WDW4)
- Solidesulfovibrio magneticus (strain ATCC 700980 / DSM 13731 / RS-1) (Desulfovibrio magneticus): thiM (C4XIJ3)
- Staphylococcus aureus (strain COL): thiM (Q5HEA7)
- Staphylococcus aureus (strain JH1): thiM (A6U3H8)
- Staphylococcus aureus (strain JH9): thiM (A5IUN8)
- Staphylococcus aureus (strain MRSA252): thiM (Q6GEY3)
- Staphylococcus aureus (strain MSSA476): thiM (Q6G7L8)
- Staphylococcus aureus (strain MW2): thiM (Q8NVH4)
- Staphylococcus aureus (strain Mu3 / ATCC 700698): thiM (A7X4S9)
- Staphylococcus aureus (strain Mu50 / ATCC 700699): thiM (P66922)
- Staphylococcus aureus (strain N315): thiM (P66923)
- Staphylococcus aureus (strain NCTC 8325 / PS 47): thiM (Q2FWG2)
- Staphylococcus aureus (strain Newman): thiM (A6QIT6)
- Staphylococcus aureus (strain USA300): thiM (Q2FF34)
- Staphylococcus aureus (strain bovine RF122 / ET3-1): thiM (Q2YUL1)
- Staphylococcus carnosus (strain TM300): thiM (Q9RGS6)
- Staphylococcus epidermidis (strain ATCC 12228 / FDA PCI 1200): thiM (Q8CRN9)
- Staphylococcus epidermidis (strain ATCC 35984 / DSM 28319 / BCRC 17069 / CCUG 31568 / BM 3577 / RP62A): thiM (Q5HMC9)
- Staphylococcus haemolyticus (strain JCSC1435): thiM (Q4L7X4)
- Staphylococcus saprophyticus subsp. saprophyticus (strain ATCC 15305 / DSM 20229 / NCIMB 8711 / NCTC 7292 / S-41): thiM (Q49Z40)
- Streptococcus agalactiae serotype III (strain NEM316): thiM (Q8E5X0)
- Streptococcus agalactiae serotype Ia (strain ATCC 27591 / A909 / CDC SS700): thiM (Q3K1L7)
- Streptococcus agalactiae serotype V (strain ATCC BAA-611 / 2603 V/R): thiM (Q8E093)
- Streptococcus pneumoniae (strain 70585): thiM1 (C1C666), thiM2 (C1C673)
- Streptococcus pneumoniae (strain ATCC 700669 / Spain 23F-1): thiM1 (B8ZN14), thiM2 (B8ZN21)
- Streptococcus pneumoniae (strain ATCC BAA-255 / R6): thiM1 (Q8DQK5), thiM2 (Q8DQJ9)
- Streptococcus pneumoniae (strain CGSP14): thiM1 (B2IN99), thiM2 (B2INA6)
- Streptococcus pneumoniae (strain Hungary19A-6): thiM1 (B1IAN9), thiM2 (B1IAP6)
- Streptococcus pneumoniae (strain JJA): thiM1 (C1CD69), thiM2 (C1CD76)
- Streptococcus pneumoniae (strain P1031): thiM1 (C1CJG8), thiM2 (C1CJH5)
- Streptococcus pneumoniae (strain Taiwan19F-14): thiM1 (C1CQI2), thiM2 (C1CQI9)
- Streptococcus pneumoniae serotype 19F (strain G54): thiM1 (B5E320), thiM2 (B5E327)
- Streptococcus pneumoniae serotype 2 (strain D39 / NCTC 7466): thiM1 (Q04LH9), thiM2 (Q04LH2)
- Streptococcus pneumoniae serotype 4 (strain ATCC BAA-334 / TIGR4): thiM1 (Q97RS6), thiM2 (Q97RR9)
- Streptococcus suis (strain 05ZYH33): thiM (A4VUB1)
- Streptococcus suis (strain 98HAH33): thiM (A4W0K2)
- Symbiobacterium thermophilum (strain DSM 24528 / JCM 14929 / IAM 14863 / T): thiM/thiE (Q67T51)
- Syntrophobacter fumaroxidans (strain DSM 10017 / MPOB): thiM (A0LP26)
- Syntrophomonas wolfei subsp. wolfei (strain DSM 2245B / Goettingen): thiM (Q0AZ87)
- Syntrophus aciditrophicus (strain SB): thiM (Q2LWX9)
- Thermoanaerobacter pseudethanolicus (strain ATCC 33223 / 39E) (Clostridium thermohydrosulfuricum): thiM (B0KBA7)
- Thermoanaerobacter sp. (strain X514): thiM (B0K3V0)
- Tolumonas auensis (strain DSM 9187 / NBRC 110442 / TA 4): thiM (C4L8H9)
- Vibrio atlanticus (strain LGP32) (Vibrio splendidus (strain Mel32)): thiM (B7VS66)
- Vibrio campbellii (strain ATCC BAA-1116): thiM (A7N7S2)
- Vibrio parahaemolyticus serotype O3:K6 (strain RIMD 2210633): thiM (Q87JW7)
- Yersinia enterocolitica serotype O:8 / biotype 1B (strain NCTC 13174 / 8081): thiM (A1JQJ2)
- Zea mays (Maize): THIM (K7VCB9)
